EC 1.5.1.11: D-octopine dehydrogenase (BRENDA) (part 2 of 3)
Reaction: N2-(D-1-carboxyethyl)-L-arginine + NAD+ + H2O = L-arginine + pyruvate + NADH + H+

Activators (+):
- the enzyme activity in adductor muscle increases following the marine-brackish gradient; Pinna nobilis [Lagana 2014]

Inhibitors (-):
- ODH is not inhibited by 5 or 10 mM iodacetamide; Pecten maximus [Mueller 2007]
- 1,10-phenanthroline; Pecten maximus [Van Thoai 1969]
- 1-Ethyl-3(3-dimethylaminopropyl)carbodiimide hydrochloride; Pecten maximus [Huc 1975]
- 2,2'-dipyridyl; Pecten maximus [Van Thoai 1969]
- 3-hydroxypyruvate (inhibitor of octopine formation); Metridium senile [Walsh 1981]
- 5,5'-dithiobis(2-nitrobenzoate); Pecten maximus [Seikh 1993]
- 5,5'-dithiobis(2-nitrobenzoic acid); Pecten maximus [Mueller 2007]
- 5-Guanidinopentanoate; Pecten maximus [Schrimsher 1984, Van Thoai 1969]
- AMP (dead-end inhibition); Concholepas concholepas [Carvajal 1988]
- diethyldicarbonate (reversal of the inhibition by hydroxylamine); Pecten maximus [Huc 1971]
- diethyldithiocarbamate; Pecten maximus [Van Thoai 1969]
- EDTA; Pecten maximus [Van Thoai 1969]
- epsilon-aminohexanoate; Helianthus annuus [Hack 1980]
- glyoxylate (inhibitor of octopine formation); Metridium senile [Walsh 1981]
- Guanidinobutane; Pecten maximus [Van Thoai 1969]
- homoarginine (inhibitor of octopine formation); Metridium senile [Walsh 1981]
- L-Arg; Concholepas concholepas, Sepia officinalis [Carvajal 1994, Storey 1979]
- L-Arg (linear non-competitive inhibitors with respect to octopine); Concholepas concholepas [Carvajal 1988]
- L-Arg (noncompetitive with respect to D-octopine); Pecten maximus [Doublet 1975]
- L-Arg (substrate inhibition); Pecten maximus [Schrimsher 1984]
- Methyl octopine; Catharanthus roseus [Birnberg 1983]
- NAD+; Sepia officinalis [Storey 1979]
- NAD+ (noncompetitive with respect to pyruvate, uncompetitive with respect to L-Arg); Pecten maximus [Doublet 1975]
- NADH (substrate inhibition); Catharanthus roseus [Birnberg 1983]
- NADP+; Catharanthus roseus [Birnberg 1983]
- NADP+ (uncompetitive with respect to pyruvate); Helianthus annuus [Hack 1980]
- NADPH (substrate inhibition); Catharanthus roseus [Birnberg 1983]
- NaN3; Pecten maximus [Van Thoai 1969]
- NEM (competitive with respect to NAD+; non-competitive with respect to octopine); Pecten maximus [Doublet 1975]
- NEM (product inhibition); Concholepas concholepas [Carvajal 1988]
- octopine (product inhibition); Buccinum undatum, Mytilus edulis, Metridium senile [Gδde 1980, Walsh 1981]
- octopine (substrate inhibition above 2 mM, 50% product inhibition at 1.2 mM); Cerebratulus lacteus [Gäde 1984]
- octopine (substrate inhibition and product inhibition); Sepia officinalis [Storey 1979]
- p-chloromercuribenzoate; Pecten maximus [Mueller 2007]
- p-chloromercuriphenyl sulfonic acid; Pecten maximus [Seikh 1993]
- p-chloromercuriphenyl sulfonic acid (reversed by dithiothreitol, NADH prevents inactivation); Pecten jacobaeus [Sheikh 1993]
- propanoate; Pecten maximus [Schrimsher 1984]
- pyruvate (brain enzyme shows strong substrate inhibition, mantle muscle enzyme only slight inhibition); Sepia officinalis [Storey 1979]
- pyruvate (linear non-competitive inhibitors with respect to octopine); Concholepas concholepas [Carvajal 1988]
- pyruvate (significantly more sensitive to substrate inhibition than the foot muscle enzyme); Concholepas concholepas [Carvajal 1994]
- pyruvate (substrate inhibition); Pecten maximus, Catharanthus roseus [Schrimsher 1984, Birnberg 1983]

KM:
- dependence of the Km-values for Arg and pyruvate on the concentration of the other substrates; Catharanthus roseus [Birnberg 1983]
- temperature-dependence of Km-values; Pecten maximus [Huc 1975]
- 0.001-0.01 mM for NADPH; Catharanthus roseus [Birnberg 1983]
- 0.01 mM for NADH (foot muscle enzyme); Buccinum undatum [Gδde 1980]
- 0.011 mM for NADH (digestive gland enzyme); Mytilus edulis [Gδde 1980]
- 0.014 mM for NAD+; Cerebratulus lacteus [Gäde 1984]
- 0.015 mM for NADP+; Catharanthus roseus [Birnberg 1983]
- 0.019 mM for NADH (digestive gland enzyme); Buccinum undatum [Gδde 1980]
- 0.0198 mM for NADH (wild type enzyme, in 50 mM triethanolamine buffer, pH 7.0, at 25°C); Pecten maximus [Smits 2008a]
- 0.0198 mM for NADH (wild type recombinant enzyme, in 50 mM triethanolamine hydrochloride buffer pH 7.0, at 25°C); Pecten maximus [Mueller 2007]
- 0.02 mM for NADH (brain enzyme); Sepia officinalis [Storey 1979]
- 0.021 mM for NADH (foot muscle enzyme); Mytilus edulis [Gδde 1980]
- 0.0214 mM for NADH (mutant enzyme D329A, in 50 mM triethanolamine hydrochloride buffer pH 7.0, at 25°C); Pecten maximus [Mueller 2007]
- 0.022 mM for NAD+ (NADH, adductor muscle enzyme); Mytilus edulis [Gδde 1980]
- 0.022 mM for NAD+ (adductor muscle enzyme); Mytilus edulis [Gδde 1980]
- 0.023 mM for NAD+ (digestive gland enzyme); Mytilus edulis [Gδde 1980]
- 0.024 mM for NADH (GST-tagged enzyme, in 100 mM citrate phosphate buffer, pH 6.2, temperature not specified in the publication); Mytilus galloprovincialis [Vazquez-Dorado 2011]
- 0.025 mM for NAD+ (gill enzyme); Mytilus edulis [Gδde 1980]
- 0.026 mM for NADH; Pecten maximus [Huc 1975]
- 0.026 mM for NADH (crude extract enzyme, in 100 mM citrate phosphate buffer, pH 6.2, temperature not specified in the publication); Mytilus galloprovincialis [Vazquez-Dorado 2011]
- 0.028 mM for NADH; Cerebratulus lacteus [Gäde 1984]
- 0.028 mM for NADH (recombinant enzyme, in 100 mM citrate phosphate buffer, pH 6.2, temperature not specified in the publication); Mytilus galloprovincialis [Vazquez-Dorado 2011]
- 0.03 mM for NADH (mantle muscle enzyme); Sepia officinalis [Storey 1979]
- 0.036 mM for NAD+ (foot muscle enzyme); Mytilus edulis [Gδde 1980]
- 0.0389 mM for NADH (mutant enzyme C148S, in 50 mM triethanolamine hydrochloride buffer pH 7.0, at 25°C); Pecten maximus [Mueller 2007]
- 0.04 mM for NADH (mutant enzyme C148A, in 50 mM triethanolamine hydrochloride buffer pH 7.0, at 25°C); Pecten maximus [Mueller 2007]
- 0.05 mM for NADH; Pecten jacobaeus [Zettlmeissl 1984]
- 0.0649 mM for NADH (mutant enzyme H212A, in 50 mM triethanolamine hydrochloride buffer pH 7.0, at 25°C); Pecten maximus [Mueller 2007]
- 0.08 mM for NADH; Concholepas concholepas [Carvajal 1994]
- 0.08 mM for NADH (NAD+, digestive gland enzyme); Buccinum undatum [Gδde 1980]
- 0.09 mM for octopine (brain enzyme); Sepia officinalis [Storey 1979]
- 0.0904 mM for NADH (mutant enzyme R324A, in 50 mM triethanolamine hydrochloride buffer pH 7.0, at 25°C); Pecten maximus [Mueller 2007]
- 0.1 mM for D-octopine (NAD+, foot muscle enzyme); Buccinum undatum [Gδde 1980]
- 0.1 mM for D-octopine (brain enzyme); Sepia officinalis [Storey 1982]
- 0.104 mM for NADH (mutant enzyme Q118A, in 50 mM triethanolamine buffer, pH 7.0, at 25°C); Pecten maximus [Smits 2008a]
- 0.11 mM for NAD+ (brain enzyme); Sepia officinalis [Storey 1979]
- 0.175 mM for NADH (mutant enzyme Q118D, in 50 mM triethanolamine buffer, pH 7.0, at 25°C); Pecten maximus [Smits 2008a]
- 0.18 mM for octopine (digestive gland enzyme); Buccinum undatum [Gδde 1980]
- 0.21 mM for NAD+; Pecten jacobaeus [Zettlmeissl 1984]
- 0.22 mM for octopine; Cerebratulus lacteus [Gäde 1984]
- 0.22 mM for octopine (NADH, gill enzyme); Mytilus edulis [Gδde 1980]
- 0.25 mM for pyruvate (NAD+, mantle muscle enzyme); Sepia officinalis [Storey 1979]
- 0.25 mM for pyruvate (brain enzyme); Sepia officinalis [Storey 1979]
- 0.25 mM for pyruvate (crude extract enzyme, in 100 mM citrate phosphate buffer, pH 6.2, temperature not specified in the publication); Mytilus galloprovincialis [Vazquez-Dorado 2011]
- 0.27 mM for octopine (foot muscle enzyme); Buccinum undatum [Gδde 1980]
- 0.3 mM for Arg (digestive gland enzyme); Mytilus edulis [Gδde 1980]
- 0.3 mM for Arg (pyruvate, mantle muscle enzyme); Sepia officinalis [Storey 1979]
- 0.35 mM for pyruvate (GST-tagged enzyme, in 100 mM citrate phosphate buffer, pH 6.2, temperature not specified in the publication); Mytilus galloprovincialis [Vazquez-Dorado 2011]
- 0.35 mM for pyruvate (recombinant enzyme, in 100 mM citrate phosphate buffer, pH 6.2, temperature not specified in the publication); Mytilus galloprovincialis [Vazquez-Dorado 2011]
- 0.4 mM for pyruvate (Arg, brain enzyme); Sepia officinalis [Storey 1979]
- 0.4 mM for pyruvate (digestive gland enzyme); Mytilus edulis [Gδde 1980]
- 0.5 mM for L-Arg (wild type enzyme, in 50 mM triethanolamine buffer, pH 7.0, at 25°C); Pecten maximus [Smits 2008a]
- 0.5 mM for L-Arg (wild type recombinant enzyme, in 50 mM triethanolamine hydrochloride buffer pH 7.0, at 25°C); Pecten maximus [Mueller 2007]
- 0.5-1.5 mM for pyruvate (depending on concentration of the cosubstrates NADH and Arg); Cerebratulus lacteus [Gäde 1984]
- 0.6 mM for pyruvate (brain enzyme); Sepia officinalis [Storey 1982]
- 0.6 mM for pyruvate (oxaloacetate); Mytilus edulis [Storey 1982]
- 0.6 mM for pyruvate (pyruvate); Mytilus edulis [Storey 1982]
- 0.7 mM for L-Orn (with pyruvate and NADPH as cosubstrates); Catharanthus roseus [Birnberg 1983]
- 0.77 mM for pyruvate (wild type enzyme, in 50 mM triethanolamine buffer, pH 7.0, at 25°C); Pecten maximus [Smits 2008a]
- 0.8 mM for pyruvate; Mytilus edulis, Cerastoderma edule, Glycymeris glycymeris [Storey 1982]
- 0.8 mM for pyruvate (pyruvate, foot muscle enzyme); Mytilus edulis [Gδde 1980]
- 0.8 mM for pyruvate (wild type recombinant enzyme, in 50 mM triethanolamine hydrochloride buffer pH 7.0, at 25°C); Pecten maximus [Mueller 2007]
- 0.85 mM for octopine (gill enzyme); Mytilus edulis [Gδde 1980]
- 0.85 mM for octopine (octopine, mantle muscle enzyme); Sepia officinalis [Storey 1979]
- 0.9 mM for Arg; Mytilus edulis [Storey 1982]
- 0.9 mM for Arg (D-octopine, mantle enzyme); Sepia officinalis [Storey 1982]
- 0.9 mM for Arg (gill enzyme); Mytilus edulis [Gδde 1980]
- 0.9 mM for Arg (oxaloacetate); Cerastoderma edule [Storey 1982]
- 0.94 mM for octopine; Concholepas concholepas [Carvajal 1994]
- 1 mM for oxaloacetate; Glycymeris glycymeris [Storey 1982]
- 1 mM for oxaloacetate (L-Lys, with pyruvate and NADPH as cosubstrates); Catharanthus roseus [Birnberg 1983]
- 1 mM for oxaloacetate (pyruvate); Cerastoderma edule [Gδde 1976]
- 1.05 mM for L-Arg; Pecten jacobaeus [Zettlmeissl 1984]
- 1.1 mM for Arg; Mytilus edulis [Coughlan 1996]
- 1.1 mM for Arg (Arg, foot muscle enzyme); Mytilus edulis [Gδde 1980]
- 1.18 mM for pyruvate; Pecten jacobaeus [Zettlmeissl 1984]
- 1.2 mM for Arg (pyruvate, gill enzyme); Mytilus edulis [Gδde 1980]
- 1.22 mM for Arg (digestive gland enzyme); Buccinum undatum [Gδde 1980]
- 1.3 mM for octopine (adductor muscle enzyme); Mytilus edulis [Gδde 1980]
- 1.3 mM for octopine (pyruvate, adductor muscle enzyme); Mytilus edulis [Gδde 1980]
- 1.35 mM for Arg (foot muscle enzyme); Buccinum undatum [Gδde 1980]
- 1.4 mM for L-Arg (octopine, foot muscle enzyme); Mytilus edulis [Gδde 1980]
- 1.4 mM for L-Arg (pyruvate, mantle enzyme); Sepia officinalis [Storey 1982]
- 1.4 mM for L-Arg (with pyruvate as cosubstrate); Mytilus edulis [Storey 1982]
- 1.4 mM for L-lysine (GST-tagged enzyme, in 100 mM citrate phosphate buffer, pH 6.2, temperature not specified in the publication); Mytilus galloprovincialis [Vazquez-Dorado 2011]
- 1.4-2.8 mM for Arg (dependent on concentration of the cosubstrates NADH and pyruvate); Cerebratulus lacteus [Gäde 1984]
- 1.5 mM for D-octopine; Pecten maximus, Glycymeris glycymeris [Storey 1982]
- 1.5 mM for D-octopine (pyruvate); Pecten maximus [Huc 1975]
- 1.56 mM for pyruvate (digestive gland enzyme); Buccinum undatum [Gδde 1980]
- 1.6 mM for L-Arg (mutant enzyme C148A, in 50 mM triethanolamine hydrochloride buffer pH 7.0, at 25°C); Pecten maximus [Mueller 2007]
- 1.6 mM for oxaloacetate (brain enzyme); Sepia officinalis [Storey 1982]
- 1.6 mM for oxaloacetate (pyruvate, foot muscle enzyme); Buccinum undatum [Gδde 1980]
- 1.7 mM for L-Arg (mutant enzyme C148S, in 50 mM triethanolamine hydrochloride buffer pH 7.0, at 25°C); Pecten maximus [Mueller 2007]
- 1.7 mM for octopine (digestive gland enzyme); Mytilus edulis [Gδde 1980]
- 1.8 mM for L-lysine (crude extract enzyme, in 100 mM citrate phosphate buffer, pH 6.2, temperature not specified in the publication); Mytilus galloprovincialis [Vazquez-Dorado 2011]
- 1.8 mM for L-lysine (recombinant enzyme, in 100 mM citrate phosphate buffer, pH 6.2, temperature not specified in the publication); Mytilus galloprovincialis [Vazquez-Dorado 2011]
- 1.8 mM for Lys; Mytilus edulis [Storey 1982]
- 1.8 mM for Lys (L-Arg, with pyruvate as cosubstrate); Glycymeris glycymeris [Storey 1982]
- 1.8 mM for Lys (canavanine); Mytilus edulis [Coughlan 1996]
- 1.85 mM for L-Orn; Helianthus annuus [Hack 1980]
- 11.2 mM for L-Met; Helianthus annuus [Hack 1980]
- 110 mM for NAD+ (NAD+); Cerastoderma edule [Storey 1982]
- 110 mM for NAD+ (mantle enzyme); Sepia officinalis [Storey 1982]
- 12 mM for L-Arg (with oxaloacetate as cosubstrate, brain enzyme); Sepia officinalis [Storey 1982]
- 13 mM for NADH; Cerastoderma edule [Storey 1982]
- 15 mM for NADH (brain enzyme); Sepia officinalis [Storey 1982]
- 159 mM for L-Arg (mutant enzyme R324A, in 50 mM triethanolamine hydrochloride buffer pH 7.0, at 25°C); Pecten maximus [Mueller 2007]
- 162 mM for pyruvate (mutant enzyme Q118D, in 50 mM triethanolamine buffer, pH 7.0, at 25°C); Pecten maximus [Smits 2008a]
- 18 mM for NADH (mantle enzyme); Sepia officinalis [Storey 1982]
- 2 mM for D-octopine; Pecten jacobaeus [Zettlmeissl 1984]
- 2 mM for D-octopine (Arg); Cerastoderma edule [Gδde 1976]
- 2 mM for D-octopine (L-Arg, with pyruvate as cosubstrate, brain enzyme); Sepia officinalis [Storey 1982]
- 2.2 mM for L-Arg (with 2-ketobutanoate as cosubstrate); Glycymeris glycymeris [Storey 1982]
- 2.4 mM for NADH; Glycymeris glycymeris [Storey 1982]
- 2.5 mM for Arg; Concholepas concholepas [Carvajal 1994]
- 2.5 mM for Arg (L-Arg, with oxaloacetate as cosubstrate); Mytilus edulis [Storey 1982]
- 2.5 mM for Arg (L-Lys, brain enzyme); Sepia officinalis [Storey 1982]
- 2.5 mM for pyruvate (mutant enzyme C148A, in 50 mM triethanolamine hydrochloride buffer pH 7.0, at 25°C); Pecten maximus [Mueller 2007]
- 2.6 mM for oxaloacetate (D-lysopine, brain enzyme); Sepia officinalis [Storey 1982]
- 2.6 mM for oxaloacetate (mantle enzyme); Sepia officinalis [Storey 1982]
- 2.6 mM for pyruvate (mutant enzyme C148S, in 50 mM triethanolamine hydrochloride buffer pH 7.0, at 25°C); Pecten maximus [Mueller 2007]
- 2.7 mM for L-Gln (with pyruvate and NADPH as cosubstrates); Catharanthus roseus [Birnberg 1983]
- 2.8 mM for octopine; Concholepas concholepas [Carvajal 1994]
- 22 mM for L-citrulline (L-Met, with pyruvate and NADPH as cosubstrate); Catharanthus roseus [Birnberg 1983]
- 22 mM for L-citrulline (with pyruvate and NADPH as cosubstrates); Catharanthus roseus [Birnberg 1983]
- 23 mM for L-His (with pyruvate and NADPH as cosubstrate); Catharanthus roseus [Birnberg 1983]
- 25 mM for L-Orn (brain enzyme); Sepia officinalis [Storey 1982]
- 27 mM for pyruvate (mutant enzyme Q118A, in 50 mM triethanolamine buffer, pH 7.0, at 25°C); Pecten maximus [Smits 2008a]
- 28 mM for L-Orn; Cerastoderma edule [Storey 1982]
- 3 mM for L-Arg (with pyruvate as cosubstrate); Cerastoderma edule [Storey 1982]
- 3.1 mM for pyruvate; Concholepas concholepas [Carvajal 1994]
- 3.1 mM for pyruvate (D-octopine); Mytilus edulis [Storey 1982]
- 3.2 mM for D-lysopine; Glycymeris glycymeris, Sepia officinalis [Storey 1982]
- 3.2 mM for D-lysopine (L-Arg, mantle muscle enzyme); Sepia officinalis [Storey 1979]
- 3.3 mM for L-Lys; Mytilus edulis [Storey 1982]
- 3.5 mM for L-Arg (mutant enzyme H212A, in 50 mM triethanolamine hydrochloride buffer pH 7.0, at 25°C); Pecten maximus [Mueller 2007]
- 3.7 mM for L-Arg (L-Lys); Glycymeris glycymeris [Storey 1982]
- 3.7 mM for L-Arg (with 2-ketobutanoate as cosubstrate); Mytilus edulis [Storey 1982]
- 3.8 mM for L-Arg (with 2-ketobutanoate as cosubstrate); Cerastoderma edule [Storey 1982]
- 3.9 mM for L-canavanine (with pyruvate and NADPH as cosubstrates); Catharanthus roseus [Birnberg 1983]
- 33 mM for pyruvate (mutant enzyme D329A, in 50 mM triethanolamine hydrochloride buffer pH 7.0, at 25°C); Pecten maximus [Mueller 2007]
- 4 mM for L-Arg (with oxaloacetate as cosubstrate); Cerastoderma edule [Storey 1982]
- 48 mM for NAD+ (brain enzyme); Sepia officinalis [Storey 1982]
- 49.8 mM for 2-oxovalerate (wild type enzyme, in 50 mM triethanolamine buffer, pH 7.0, at 25°C); Pecten maximus [Smits 2008a]
- 5 mM for L-Arg (with oxaloacetate as cosubstrate); Mytilus edulis [Storey 1982]
- 5.1 mM for L-Arg (with pyruvate and NADPH as cosubstrate); Catharanthus roseus [Birnberg 1983]
- 5.2 mM for D-octopine; Cerastoderma edule [Storey 1982]
- 5.3 mM for L-Arg (with 2-ketobutanoate as cosubstrate, brain enzyme); Sepia officinalis [Storey 1982]
- 5.4 mM for L-Cys (with pyruvate and NADPH as cosubstrate); Catharanthus roseus [Birnberg 1983]
- 5.5 mM for L-Arg (with pyruvate as cosubstrate, mantle enzyme); Sepia officinalis [Storey 1982]
- 5.8 mM for L-Arg (mutant enzyme Q118A, in 50 mM triethanolamine buffer, pH 7.0, at 25°C); Pecten maximus [Smits 2008a]
- 5.8 mM for NADH; Mytilus edulis [Storey 1982]
- 5.9 mM for 2-oxobutyrate (wild type enzyme, in 50 mM triethanolamine buffer, pH 7.0, at 25°C); Pecten maximus [Smits 2008a]
- 59 mM for pyruvate (mutant enzyme H212A, in 50 mM triethanolamine hydrochloride buffer pH 7.0, at 25°C); Pecten maximus [Mueller 2007]
- 6 mM for Orn; Mytilus edulis [Coughlan 1996]
- 6.1 mM for L-Lys (2-ketobutanoate, brain enzyme); Sepia officinalis [Storey 1982]
- 6.1 mM for L-Lys (mantle enzyme); Sepia officinalis [Storey 1982]
- 6.2 mM for 2-oxobutanoate; Cerastoderma edule [Storey 1982]
- 6.2 mM for L-Arg (with 2-oxobutanoate as cosubstrate, mantle enzyme); Sepia officinalis [Storey 1982]
- 6.4 mM for D-lysopine; Mytilus edulis [Storey 1982]
- 65 mM for NAD+; Mytilus edulis [Storey 1982]
- 7.3 mM for 2-oxobutanoate; Mytilus edulis [Storey 1982]
- 7.8 mM for 2-oxobutanoate (mantle enzyme); Sepia officinalis [Storey 1982]
- 75 mM for NAD+; Glycymeris glycymeris [Storey 1982]
- 8 mM for L-Arg (2-ketobutanoate); Glycymeris glycymeris [Storey 1982]
- 8 mM for L-Arg (with oxaloacetate as cosubstrate, mantle enzyme); Sepia officinalis [Storey 1982]
- 8.8 mM for L-Arg; Helianthus annuus [Hack 1980]
- 81 mM for L-Arg (mutant enzyme Q118D, in 50 mM triethanolamine buffer, pH 7.0, at 25°C); Pecten maximus [Smits 2008a]
- 9.8 mM for L-Arg (mutant enzyme D329A, in 50 mM triethanolamine hydrochloride buffer pH 7.0, at 25°C); Pecten maximus [Mueller 2007]
- 92 mM for pyruvate (mutant enzyme R324A, in 50 mM triethanolamine hydrochloride buffer pH 7.0, at 25°C); Pecten maximus [Mueller 2007]

kcat:
- 120 s-1 for L-Arg (mutant enzyme Q118A, in 50 mM triethanolamine buffer, pH 7.0, at 25°C); Pecten maximus [Smits 2008a]
- 122 s-1 for L-Arg (mutant enzyme Q118D, in 50 mM triethanolamine buffer, pH 7.0, at 25°C); Pecten maximus [Smits 2008a]
- 13 s-1 for pyruvate (mutant enzyme H212A, in 50 mM triethanolamine hydrochloride buffer pH 7.0, at 25°C); Pecten maximus [Mueller 2007]
- 15.4 s-1 for pyruvate (mutant enzyme D329A, in 50 mM triethanolamine hydrochloride buffer pH 7.0, at 25°C); Pecten maximus [Mueller 2007]
- 173 s-1 for NADH (mutant enzyme Q118A, in 50 mM triethanolamine buffer, pH 7.0, at 25°C); Pecten maximus [Smits 2008a]
- 2-8 s-1 for L-Arg (mutant enzyme D329A, in 50 mM triethanolamine hydrochloride buffer pH 7.0, at 25°C); Pecten maximus [Mueller 2007]
- 22.5 s-1 for pyruvate (mutant enzyme R324A, in 50 mM triethanolamine hydrochloride buffer pH 7.0, at 25°C); Pecten maximus [Mueller 2007]
- 25 s-1 for NADH (mutant enzyme R324A, in 50 mM triethanolamine hydrochloride buffer pH 7.0, at 25°C); Pecten maximus [Mueller 2007]
- 272 s-1 for 2-oxovalerate (wild type enzyme, in 50 mM triethanolamine buffer, pH 7.0, at 25°C); Pecten maximus [Smits 2008a]
- 283 s-1 for pyruvate (mutant enzyme Q118A, in 50 mM triethanolamine buffer, pH 7.0, at 25°C); Pecten maximus [Smits 2008a]
- 410 s-1 for NADH (mutant enzyme C148S, in 50 mM triethanolamine hydrochloride buffer pH 7.0, at 25°C); Pecten maximus [Mueller 2007]
- 422 s-1 for NADH (mutant enzyme C148A, in 50 mM triethanolamine hydrochloride buffer pH 7.0, at 25°C); Pecten maximus [Mueller 2007]
- 43 s-1 for L-Arg (mutant enzyme R324A, in 50 mM triethanolamine hydrochloride buffer pH 7.0, at 25°C); Pecten maximus [Mueller 2007]
- 444 s-1 for L-Arg (mutant enzyme C148A, in 50 mM triethanolamine hydrochloride buffer pH 7.0, at 25°C); Pecten maximus [Mueller 2007]
- 446 s-1 for L-Arg (mutant enzyme C148S, in 50 mM triethanolamine hydrochloride buffer pH 7.0, at 25°C); Pecten maximus [Mueller 2007]
- 47 s-1 for NADH (mutant enzyme Q118D, in 50 mM triethanolamine buffer, pH 7.0, at 25°C); Pecten maximus [Smits 2008a]
- 499 s-1 for pyruvate (mutant enzyme C148A, in 50 mM triethanolamine hydrochloride buffer pH 7.0, at 25°C); Pecten maximus [Mueller 2007]
- 5.1 s-1 for L-Arg (mutant enzyme H212A, in 50 mM triethanolamine hydrochloride buffer pH 7.0, at 25°C); Pecten maximus [Mueller 2007]
- 511 s-1 for pyruvate (mutant enzyme C148S, in 50 mM triethanolamine hydrochloride buffer pH 7.0, at 25°C); Pecten maximus [Mueller 2007]
- 526 s-1 for 2-oxobutanoate (wild type enzyme, in 50 mM triethanolamine buffer, pH 7.0, at 25°C); Pecten maximus [Smits 2008a]
- 640 s-1 for L-Arg (wild type enzyme, in 50 mM triethanolamine buffer, pH 7.0, at 25°C); Pecten maximus [Smits 2008a]
- 640 s-1 for L-Arg (wild type recombinant enzyme, in 50 mM triethanolamine hydrochloride buffer pH 7.0, at 25°C); Pecten maximus [Mueller 2007]
- 652 s-1 for NADH (wild type enzyme, in 50 mM triethanolamine buffer, pH 7.0, at 25°C); Pecten maximus [Smits 2008a]
- 652 s-1 for NADH (wild type recombinant enzyme, in 50 mM triethanolamine hydrochloride buffer pH 7.0, at 25°C); Pecten maximus [Mueller 2007]
- 7.3 s-1 for NADH (mutant enzyme H212A, in 50 mM triethanolamine hydrochloride buffer pH 7.0, at 25°C); Pecten maximus [Mueller 2007]
- 73 s-1 for pyruvate (mutant enzyme Q118D, in 50 mM triethanolamine buffer, pH 7.0, at 25°C); Pecten maximus [Smits 2008a]
- 775 s-1 for pyruvate (wild type enzyme, in 50 mM triethanolamine buffer, pH 7.0, at 25°C); Pecten maximus [Smits 2008a]
- 775 s-1 for pyruvate (wild type recombinant enzyme, in 50 mM triethanolamine hydrochloride buffer pH 7.0, at 25°C); Pecten maximus [Mueller 2007]
- 9.3 s-1 for NADH (mutant enzyme D329A, in 50 mM triethanolamine hydrochloride buffer pH 7.0, at 25°C); Pecten maximus [Mueller 2007]

Specific activity:
- in terms of activity, the three constructs (tagless OcDH, His5-tagged OcDH and His6-tagged OcDH) are indistinguishable; Pecten maximus [Smits 2008b]
- 0.45 µmol/min/mg (crude extract enzyme, using beta-alanine as substrate, in 100 mM citrate phosphate buffer, pH 6.2, temperature not specified in the publication); Mytilus galloprovincialis [Vazquez-Dorado 2011]
- 1.5 µmol/min/mg (crude extract enzyme, using L-alanine as substrate, in 100 mM citrate phosphate buffer, pH 6.2, temperature not specified in the publication); Mytilus galloprovincialis [Vazquez-Dorado 2011]
- 1.7 µmol/min/mg (crude extract enzyme, using glycine as substrate, in 100 mM citrate phosphate buffer, pH 6.2, temperature not specified in the publication); Mytilus galloprovincialis [Vazquez-Dorado 2011]
- 10.1 µmol/min/mg (recombinant enzyme, using glycine as substrate, in 100 mM citrate phosphate buffer, pH 6.2, temperature not specified in the publication); Mytilus galloprovincialis [Vazquez-Dorado 2011]
- 10.4 µmol/min/mg (crude extract enzyme, using L-arginine as substrate, in 100 mM citrate phosphate buffer, pH 6.2, temperature not specified in the publication); Mytilus galloprovincialis [Vazquez-Dorado 2011]
- 324.8 µmol/min/mg (recombinant enzyme, using L-arginine as substrate, in 100 mM citrate phosphate buffer, pH 6.2, temperature not specified in the publication); Mytilus galloprovincialis [Vazquez-Dorado 2011]
- 33.3 µmol/min/mg (recombinant enzyme, using L-alanine as substrate, in 100 mM citrate phosphate buffer, pH 6.2, temperature not specified in the publication); Mytilus galloprovincialis [Vazquez-Dorado 2011]
- 45.5 µmol/min/mg; Metridium senile [Walsh 1981]
- 464 µmol/min/mg (His-tagged recombinant enzyme, after purification, at 18°C); Pecten maximus [Mueller 2007]
- 63 µmol/min/mg (crude extract, at 18°C); Pecten maximus [Mueller 2007]

Function:
- chronic nighttime hypoxia does not affect the ODH enzyme activity in corals; Montipora capitata [Murphy 2016]
- comparisons of opine dehydrogenases activities (octopine dehydrogenase, alanopine dehydrogenase, strombine dehydrogenase, and tauropine dehydrogenase) in the adductor muscle, overview. The ODH activity in adductor muscle increases following the marine-brackish gradient, while the one of ADH, SDH and TDH decreases following the same gradient; Pinna nobilis [Lagana 2014]
- metabolism (bivalves have evolved diverse and highly specialised strategies for surviving in hypoxic episodes including pathways that are efficient both in terms of ATP production, and in minimising H+ and toxic end product accumulation. Under these circumstances, glycogen is metabolized to pyruvate and the cytosolic NADH/NAD+ redox ratio is balanced by the reduction of pyruvate to lactate. Alternatively, NAD+ can be recycled more efficiently by coupling an amino acid to pyruvate, with formation of opines such as alanopine, tauropine, octopine, and strombine. Specimens utilizing the octopine rather than the alanopine pathway will increase energy flow rapidly, developing a major ability to counteract environmental variations. The high ratio between malate dehydrogenase/lactate dehydrogenase is due to the ability of Pinna nobilis to turn on anaerobic metabolism as a consequence of environmental or anthropogenic stresses. Anaerobic pathways are not all equivalent in terms of energy production based upon maximum rates for ATP output (lactate > octopine > alanopine = strombine). The ODH pathway is probably able to realize a higher rate of energy production than either the SDH or ADH pathways); Pinna nobilis [Lagana 2014]
- metabolism (in mollusks, anaerobic conditions, in addition to the lactate dehydrogenase (LDH) activity, have been shown to produce energy by the arginine phosphate/arginine kinase system in which octopine dehydrogenase (ODH) is involved. ODH maintains a lower cytosolic redox ratio (NADH/NAD+) than LDH during anoxia, where the glycolytic pathway is prevalent. Activity of key enzymes of intermediary metabolism in Octopus vulgaris palarvae at hatching and after 12 and 28 days of feeding with control diet (Artemia enriched with phytoplankton) or LC60 diet (Artemia enriched with marine lecithin), overview); Octopus vulgaris [Morales 2017]
- physiological function (analysis of the metabolic organization of octopus paralarvae throughout an ontogenic period of 12 days post-hatching, as well as assessment of the effect of diet enrichment with live prey containing abundant marine phospholipids. Throughout the ontogenic period studied, an increase in anaerobic metabolism takes place largely due to an increased dependence of paralarvae on exogenous food. This activity is supported by octopine dehydrogenase activity, with a less significant contribution of lactate dehydrogenase activity. Regarding aerobic metabolism, the use of amino acids is maintained for the duration of the experiment, and a significant increase in the rate of oxidation of fatty acids from 6 days after-hatching is observed. Capacity for de novo synthesis of glucose from amino acids and glycerol is also observed. Feeding larvae with phospholipid-enriched Artemia improves animal viability and welfare, significantly increasing the rate of survival and growth of paralarvae); Octopus vulgaris [Morales 2017]
- physiological function (standard metabolic rate and enzymatic activities (malate dehydrogenase, lactate dehydrogexadnase, alanopine dehydrogenase) in snails after a 10-day acclimation period at high salinity. Opine dehydrogenase is measured for anaerobic respiration. Significantly higher mortalities are observed at higher salinities, the strongest effects occur on snails collected at the end of winter, and exposed to 30 psu and 20°C (100% mortality in 3 days). When snails are collected during the spring, 100% mortality is observed after 40 days at 30 psu and 20°C. Standard metabolic rates are significantly lower when snails are exposed to salinities of 25 and 30 psu, even after 10 days of acclimation. Analysis of effects of high salinity, osmotic and thermal shock, determination of enzyme activity and mortality rates of the New Zealand mudsnail under different conditions, overview); Potamopyrgus antipodarum [Paolucci 2020]

References:
[Sheikh 1993] Sheikh, S.; Katiyar, S.S. Involvement of different cysteines in the inactivation of octopine dehydrogenase by p-chloromercuriphenyl sulfonic acid and o-phthalaldehyde (1993), Biochem. Mol. Biol. Int., 29, 719-727.
[Carvajal 1994] Carvajal, N.; Vega, E.; Erices, A.; Bustos, D.; Torres, C. Lactate dehydrogenase, alanopine dehydrogenase and octopine dehydrogenase from heart of Concholepas concholepas (gastropoda: muricidae) (1994), Comp. Biochem. Physiol. B, 108, 543-550.
[Coughlan 1996] Coughlan, M.; O'Carra, P. The lysopine and octopine dehydrogenase activities of Mytilus edulis are catalyzed by a single enzyme (1996), Biochem. Soc. Trans., 24, 128S.
[Gäde 1984] Gäde, G.; Carlsson, K.H. Purification and characterisation of octopine dehydrogenase from marine nemertean Cerebratulus lactus (anopla: heteronemerta): comparison with scallop octopine dehydrogenase (1984), Mar. Biol., 79, 39-45.
[Carvajal 1988] Carvajal, N.; Kessi, E. Kinetic mechanism of octopine dehydrogenase from the muscle of the sea mollusc, Concholepas concholepas (1988), Biochim. Biophys. Acta, 953, 14-19.
[Schrimsher 1984] Schrimsher, J.L.; Taylor, K.B. Octopine dehydrogenase from Pecten maximus: steady-state mechanism (1984), Biochemistry, 23, 1348-1353.
[Zettlmeissl 1984] Zettlmeissl, G.; Teschner, W.; Rudolph, R.; Jaenicke, R.; Gδde, G. Isolation, physicochemical properties, and folding of octopine dehydrogenase from Pecten jacobeus (1984), Eur. J. Biochem., 143, 401-407.
[Storey 1982] Storey, K.B.; Dando, P.R. Substrate specificities of octopine dehydrogenases from marine invertebrates (1982), Comp. Biochem. Physiol. B, 73, 521-528.
[Gδde 1980] Gδde, G. A comparative study of octopine dehydrogenase isoenzymes in gastropod, bivalve and cephalopod molluscs (1980), Comp. Biochem. Physiol. B, 67, 575-582.
[Huc 1971] Huc, C.; Olomucki, A.; Le-Thi-Lan; Pho, D.B.; van Thoai, N. Essential histidyl residues of octopine dehydrogenase (1971), Eur. J. Biochem., 21, 161-169.
[Huc 1975] Huc, C.; Olomucki, A.; Thome-Beau, F. Modification of the essential carboxyl group in octopine dehydrogenase (1975), FEBS Lett., 60, 414-418.
[Doublet 1975] Doublet, M.O.; Olomucki, A. Investigations on the kinetic mechanism of octopine dehydrogenase (1975), Eur. J. Biochem., 59, 175-183.
[Storey 1979] Storey, K.B.; Storey, J.M. Kinetic characterization of tissue-specific isozymes of octopine dehydrogenase from mantle muscle and brain of Sepia officinalis (1979), Eur. J. Biochem., 93, 545-552.
[Van Thoai 1969] Van Thoai, N.; Huc, C.; Pho, D.B.; Olomucki, A. Octopine deshydrogenase. Purification et proprietes catalytiques (1969), Biochim. Biophys. Acta, 191, 46-57.
[Seikh 1993] Seikh, S.; Katiyar, S.S. Chemical medification of octopine dehydrogenase by thiol-specific reagents: evidence for the presence of an essential cysteine at the catalytic site (1993), Biochim. Biophys. Acta, 1202, 251-257.
[Walsh 1981] Walsh, P.J. Purification and characterization of two allozymic forms of octopine dehydrogenase from california populations of Metridium senile (1981), J. Comp. Physiol., 143, 213-222.
[Gδde 1976] Gδde, G. Octopine dehydrogenase in the cockle Cardium edule (1976), Biochem. Soc. Trans., 4, 433-436.
[Hack 1980] Hack, E.; Kemp, J.D. Purification and characterization of the crown gall-specific enzyme, octopine synthase (1980), Plant Physiol., 65, 949-955.
[Birnberg 1983] Birnberg, P.R.; Rao, S.S.; Lippincott, J.A. Octopine dehydrogenase of a Vinca rosea crown gall-tumor (1983), Phytochemistry, 22, 1345-1355.
[Mueller 2007] Mueller, A.; Janssen, F.; Grieshaber, M.K. Putative reaction mechanism of heterologously expressed octopine dehydrogenase from the great scallop, Pecten maximus (L) (2007), FEBS J., 274, 6329-6339.
[Smits 2008a] Smits, S.H.; Mueller, A.; Schmitt, L.; Grieshaber, M.K. A structural basis for substrate selectivity and stereoselectivity in octopine dehydrogenase from Pecten maximus (2008), J. Mol. Biol., 381, 200-211.
[Smits 2008b] Smits, S.H.; Mueller, A.; Grieshaber, M.K.; Schmitt, L. Coenzyme- and His-tag-induced crystallization of octopine dehydrogenase (2008), Acta Crystallogr. Sect. F, 64, 836-839.
[Vazquez-Dorado 2011] Vazquez-Dorado, S.; Sanjuan, A.; Comesana, A.S.; de Carlos, A. Identification of octopine dehydrogenase from Mytilus galloprovincialis (2011), Comp. Biochem. Physiol. B, 160, 94-103.
[Lagana 2014] Lagana, G.; Barreca, D.; Giacobbe, S.; Bellocco, E. Anaerobiosis and metabolic plasticity of Pinna nobilis biochemical and ecological features (2014), Biochem. Syst. Ecol., 56, 138-143 .
[Murphy 2016] Murphy, J.W.; Richmond, R.H. Changes to coral health and metabolic activity under oxygen deprivation (2016), PeerJ, 4, e1956 .
[Morales 2017] Morales, A.E.; Cardenete, G.; Hidalgo, M.C.; Garrido, D.; Martin, M.V.; Almansa, E. Time course of metabolic capacities in paralarvae of the common octopus, Octopus vulgaris, in the first stages of life. Searching biomarkers of nutritional imbalance (2017), Front. Physiol., 8, 427 .
[Paolucci 2020] Paolucci, E.; Thuesen, E. Effects of osmotic and thermal shock on the invasive aquatic mudsnail Potamopyrgus antipodarum mortality and physiology under stressful conditions (2020), NeoBiota, 54, 1-22 .